Curated chemical-gene interactions, Comparative Toxicogenomics Database
Organism: Homo sapiens

Effects on cell and tissue processes:
- [Hydrogen Peroxide affects lipid metabolic process] which results in increased abundance of the compound, in Myocytes, Cardiac, Cell Line, Transformed (PMID 35227738)

Compound: isocaproic acid (MeSH C034527)
